enasidenib
Homo sapiens, Comparative Toxicogenomics Database, MeSH C000605269

Enasidenib results in decreased activity of protein:
- AKR1C3 (PMID 35972551)

Interactions in context:
- enasidenib inhibits the reaction [ABCB1 protein results in decreased susceptibility to Daunorubicin] (PMID 35972551)
- enasidenib inhibits the reaction [ABCB1 protein results in increased export of Daunorubicin] (PMID 35972551)
- [enasidenib inhibits the reaction [ABCB1 protein results in increased export of Daunorubicin]] which results in increased susceptibility to Daunorubicin (PMID 35972551)
- enasidenib inhibits the reaction [ABCC1 protein results in decreased susceptibility to Daunorubicin] (PMID 35972551)
- enasidenib inhibits the reaction [ABCC1 protein results in increased export of Daunorubicin] (PMID 35972551)
- [enasidenib inhibits the reaction [ABCC1 protein results in increased export of Daunorubicin]] which results in increased susceptibility to Daunorubicin (PMID 35972551)
- enasidenib inhibits the reaction [ABCG2 protein results in decreased susceptibility to Daunorubicin] (PMID 35972551)
- enasidenib inhibits the reaction [ABCG2 protein results in increased export of Daunorubicin] (PMID 35972551)
- [enasidenib inhibits the reaction [ABCG2 protein results in increased export of Daunorubicin]] which results in increased susceptibility to Daunorubicin (PMID 35972551)
- enasidenib inhibits the reaction [AKR1C3 protein results in decreased susceptibility to Daunorubicin] (PMID 35972551)
- enasidenib inhibits the reaction [AKR1C3 protein results in increased reduction of Daunorubicin] (PMID 35972551)
- enasidenib inhibits the reaction [[AKR1C3 protein results in increased reduction of Daunorubicin] which results in increased abundance of daunorubicinol] (PMID 35972551)

Effects on cell and tissue processes:
- Daunorubicin promotes the reaction [enasidenib results in decreased cellular metabolic process], in HCT116 Cells (PMID 35972551)
- enasidenib inhibits the reaction [AKR1C3 protein inhibits the reaction [Daunorubicin results in decreased cellular metabolic process]], in HCT116 Cells (PMID 35972551)
- enasidenib promotes the reaction [Daunorubicin results in decreased cellular metabolic process], in HCT116 Cells (PMID 35972551)
- enasidenib promotes the reaction [Daunorubicin results in decreased cellular metabolic process], in A549 Cells (PMID 35972551)
- enasidenib promotes the reaction [Daunorubicin results in decreased cellular metabolic process], in Myeloid Cells, Cell Line, Tumor (PMID 35972551)
- enasidenib results in decreased cellular metabolic process, in HCT116 Cells (PMID 35972551)
